Caption: Pathophysiology of OA related to p38MAPK. Aggrecan and collagen (purple box) are major components of cartilage. They are able to decomposed by a disintegrin-like and metalloproteinase with the thrombospondin motifs (ADAMTS) and matrix metalloproteinase (MMP) (red box) respectively. P38MAPK can induce expressions of MMP. IL-β and TNF-α (blue box) are always at a high level in cartilage of OA Patients. P38MAPK is also involved in this process.
Paper: p38MAPK Signaling Pathway in Osteoarthritis: Pathological and Therapeutic Aspects. Zongchao Li, et al. J Inflamm Res. 2022;15:723-734. PMC8820459, F2
Pathway figure: p38MAPK Signaling Pathway in Osteoarthritis: Pathological and Therapeutic Aspects
